Automatic matches of the figure's words to Homo sapiens gene names (unchecked): HK2, HK3, MICE

Paper: PMC6999766
Pathway figure: Schematic diagram summarizing the therapeutic effects of the flavonoid ingredients isolated from Abelmoschus manihot (L.) Medik flowers in multiple myeloma
